rny regulon
Staphylococcus aureus subsp. aureus USA300_TCH1516, Abasy Atlas

Regulator gene: USA300HOU_1218

Targets (2):
- Sauraur_010100012958, hypothetical protein
- USA300HOU_2368, transcriptional regulator
